CDC42BPB
Organism: Homo sapiens
Identifier: Q9Y5S2
Protein name: Serine/threonine-protein kinase MRCK beta

Regulation collected from pathway and interaction resources:
CDC42BPB (Serine/threonine-protein kinase MRCK beta) acts on CDC42BPB [HINT, PhosphoSite; PMID 21949762, 30667325]
PPM1A (Protein phosphatase 1A) acts on CDC42BPB [DEPOD; PMID 18586681]
Phosphorylation at Thr1108 by CDC42BPB [PhosphoSite]
Binding partners, no direction known: CDC42 [HINT, SPIKE; PMID 31478661, 35271311, 20936779]; MAP2K5 [SPIKE; PMID 20936779]; RIPK1 [SPIKE; PMID 20936779]

Intercellular roles and location: intracellular, plasma membrane, receptor